Curated chemical-gene interactions, Comparative Toxicogenomics Database (part 2 of 2)
Organism: Homo sapiens

- the compound promotes the reaction [atractylodin inhibits the reaction [Lipopolysaccharides results in increased expression of IL6 mRNA]] (PMID 34152691)
- the compound promotes the reaction [atractylodin inhibits the reaction [Lipopolysaccharides results in increased secretion of IL6 protein]] (PMID 34152691)
- the compound promotes the reaction [rhodojaponin II inhibits the reaction [TNF protein results in increased expression of IL6 mRNA]] (PMID 32613688)
- the compound promotes the reaction [rhodojaponin II inhibits the reaction [TNF protein results in increased secretion of IL6 protein]] (PMID 32613688)
- the compound inhibits the reaction [Lipopolysaccharides results in increased expression of IRF1 protein] (PMID 11739238)
- the compound inhibits the reaction [[Tetradecanoylphorbol Acetate co-treated with Ionomycin] results in increased expression of IRF4 mRNA] (PMID 15477007)
- bathocuproine sulfonate inhibits the reaction [the compound promotes the reaction [[Tetradecanoylphorbol Acetate co-treated with Ionomycin] results in increased expression of JUN protein]] (PMID 15477007)
- the compound promotes the reaction [[Tetradecanoylphorbol Acetate co-treated with Ionomycin] results in increased expression of JUN protein] (PMID 15477007)
- the compound inhibits the reaction [Indican results in decreased expression of KL mRNA] (PMID 21389697)
- the compound inhibits the reaction [Indican results in decreased expression of KL protein] (PMID 21389697)
- the compound inhibits the reaction [[Tetradecanoylphorbol Acetate co-treated with Ionomycin] results in decreased expression of KLF4 mRNA] (PMID 15477007)
- the compound inhibits the reaction [[Tetradecanoylphorbol Acetate co-treated with Ionomycin] results in increased expression of KLF6 mRNA] (PMID 15477007)
- the compound inhibits the reaction [Testosterone results in increased expression of KLK3 mRNA] (PMID 16139439)
- [bathocuproine sulfonate co-treated with the compound] inhibits the reaction [[Tetradecanoylphorbol Acetate co-treated with Ionomycin] results in increased expression of LCP1 mRNA] (PMID 15477007)
- [bathocuproine sulfonate co-treated with the compound] inhibits the reaction [[Tetradecanoylphorbol Acetate co-treated with Ionomycin] results in decreased expression of LTBP4 mRNA] (PMID 15477007)
- the compound inhibits the reaction [[Tetradecanoylphorbol Acetate co-treated with Ionomycin] results in decreased expression of LTBP4 mRNA] (PMID 15477007)
- the compound inhibits the reaction [[Tetradecanoylphorbol Acetate co-treated with Ionomycin] results in decreased expression of MAP2K2 mRNA] (PMID 15477007)
- bathocuproine sulfonate inhibits the reaction [the compound promotes the reaction [[Tetradecanoylphorbol Acetate co-treated with Ionomycin] results in increased phosphorylation of MAPK1 protein]] (PMID 15477007)
- the compound inhibits the reaction [Doxorubicin results in increased phosphorylation of MAPK1 protein] (PMID 15557793)
- the compound promotes the reaction [[Tetradecanoylphorbol Acetate co-treated with Ionomycin] results in increased phosphorylation of MAPK1 protein] (PMID 15477007)
- bathocuproine sulfonate inhibits the reaction [the compound promotes the reaction [[Tetradecanoylphorbol Acetate co-treated with Ionomycin] results in increased phosphorylation of MAPK3 protein]] (PMID 15477007)
- the compound inhibits the reaction [Doxorubicin results in increased phosphorylation of MAPK3 protein] (PMID 15557793)
- the compound promotes the reaction [[Tetradecanoylphorbol Acetate co-treated with Ionomycin] results in increased phosphorylation of MAPK3 protein] (PMID 15477007)
- the compound inhibits the reaction [Doxorubicin results in increased phosphorylation of MAPK9 protein] (PMID 15557793)
- the compound inhibits the reaction [[ferrous sulfate co-treated with aluminum sulfate] results in increased expression of MIR146A mRNA] (PMID 22099153)
- the compound inhibits the reaction [Glucose affects the localization of MLXIP protein] (PMID 33930463)
- the compound inhibits the reaction [rhodojaponin II inhibits the reaction [TNF protein results in increased secretion of MMP1 protein]] (PMID 32613688)
- the compound promotes the reaction [rhodojaponin II inhibits the reaction [TNF protein results in increased expression of MMP1 mRNA]] (PMID 32613688)
- [the compound co-treated with bathocuproine sulfonate] results in increased expression of MT1B mRNA (PMID 15477007)
- [the compound co-treated with bathocuproine sulfonate] results in increased expression of MT1E mRNA (PMID 15477007)
- [the compound co-treated with bathocuproine sulfonate] results in increased expression of MT1F mRNA (PMID 15477007)
- [the compound co-treated with bathocuproine sulfonate] results in increased expression of MT1G mRNA (PMID 15477007)
- [the compound co-treated with bathocuproine sulfonate] results in increased expression of MT1H mRNA (PMID 15477007)
- [the compound co-treated with bathocuproine sulfonate] results in increased expression of MT1X mRNA (PMID 15477007)
- [the compound co-treated with bathocuproine sulfonate] results in increased expression of MTA1 mRNA (PMID 15477007)
- atractylodin promotes the reaction [the compound inhibits the reaction [Lipopolysaccharides results in increased expression of MUC5AC mRNA]] (PMID 34152691)
- atractylodin promotes the reaction [the compound inhibits the reaction [Lipopolysaccharides results in increased secretion of MUC5AC protein]] (PMID 34152691)
- the compound inhibits the reaction [Lipopolysaccharides results in increased expression of MUC5AC mRNA] (PMID 34152691)
- the compound inhibits the reaction [Lipopolysaccharides results in increased secretion of MUC5AC protein] (PMID 34152691)
- the compound promotes the reaction [atractylodin inhibits the reaction [Lipopolysaccharides results in increased expression of MUC5AC mRNA]] (PMID 34152691)
- the compound promotes the reaction [atractylodin inhibits the reaction [Lipopolysaccharides results in increased secretion of MUC5AC protein]] (PMID 34152691)
- [bathocuproine sulfonate co-treated with the compound] inhibits the reaction [[Tetradecanoylphorbol Acetate co-treated with Ionomycin] results in increased expression of MYC mRNA] (PMID 15477007)
- the compound inhibits the reaction [Resveratrol results in increased expression of MYC mRNA] (PMID 21161674)
- the compound inhibits the reaction [[Tetradecanoylphorbol Acetate co-treated with Ionomycin] results in increased expression of MYC mRNA] (PMID 15477007)
- the compound inhibits the reaction [7,8-Dihydro-7,8-dihydroxybenzo(a)pyrene 9,10-oxide results in decreased expression of MYH1 protein] (PMID 24431215)
- [bathocuproine sulfonate co-treated with the compound] inhibits the reaction [[Tetradecanoylphorbol Acetate co-treated with Ionomycin] results in decreased expression of NAA80 mRNA] (PMID 15477007)
- [bathocuproine sulfonate co-treated with the compound] inhibits the reaction [[Tetradecanoylphorbol Acetate co-treated with Ionomycin] results in increased expression of NELL1 mRNA] (PMID 15477007)
- the compound inhibits the reaction [Aclarubicin results in increased expression of NFE2 mRNA] (PMID 10656287)
- the compound inhibits the reaction [Butyric Acid results in increased expression of NFE2 mRNA] (PMID 10656287)
- [the compound co-treated with bathocuproine sulfonate] results in increased expression of NFE2L2 mRNA (PMID 15477007)
- bathocuproine sulfonate inhibits the reaction [the compound inhibits the reaction [TNF protein results in increased activity of NFKB1 protein]] (PMID 11006087)
- the compound inhibits the reaction [Hydrogen Peroxide results in increased activity of [RELA protein binds to NFKB1 protein]] (PMID 11961005)
- the compound inhibits the reaction [Lipopolysaccharides results in increased activity of NFKB1 protein] (PMID 11739238)
- the compound inhibits the reaction [Tetradecanoylphorbol Acetate results in increased activity of [NFKB1 protein binds to RELA protein]] (PMID 14527959)
- the compound inhibits the reaction [TNF protein results in increased activity of NFKB1 protein] (PMID 11006087)
- bathocuproine sulfonate inhibits the reaction [the compound inhibits the reaction [TNF protein results in increased degradation of NFKBIA protein]] (PMID 11006087)
- the compound inhibits the reaction [Lipopolysaccharides results in increased degradation of NFKBIA protein] (PMID 11739238)
- the compound inhibits the reaction [Tetradecanoylphorbol Acetate results in increased expression of NFKBIA mRNA] (PMID 9434740)
- the compound inhibits the reaction [TNF protein results in increased degradation of NFKBIA protein] (PMID 11006087)
- the compound inhibits the reaction [[Tetradecanoylphorbol Acetate co-treated with Ionomycin] results in decreased expression of NKG7 mRNA] (PMID 15477007)
- the compound inhibits the reaction [Glucose results in increased expression of NLRP3 protein] (PMID 36066211)
- the compound inhibits the reaction [Imatinib Mesylate results in increased expression of NLRP3 protein] (PMID 35190838)
- the compound promotes the reaction [swietenine inhibits the reaction [Glucose results in increased expression of NLRP3 protein]] (PMID 36066211)
- [bathocuproine sulfonate co-treated with the compound] inhibits the reaction [[Tetradecanoylphorbol Acetate co-treated with Ionomycin] results in increased expression of NMI mRNA] (PMID 15477007)
- the compound inhibits the reaction [[Raloxifene Hydrochloride co-treated with 15-Hydroxy-11 alpha,9 alpha-(epoxymethano)prosta-5,13-dienoic Acid] results in increased expression of NOS2 protein] (PMID 28138957)
- the compound inhibits the reaction [[Tetradecanoylphorbol Acetate co-treated with Ionomycin] results in decreased expression of NOTCH3 mRNA] (PMID 15477007)
- [bathocuproine sulfonate co-treated with the compound] inhibits the reaction [[Tetradecanoylphorbol Acetate co-treated with Ionomycin] results in increased expression of NR4A3 mRNA] (PMID 15477007)
- [the compound co-treated with bathocuproine sulfonate] results in increased expression of ODC1 mRNA (PMID 15477007)
- the compound inhibits the reaction [Shikimic Acid results in increased expression of PCNA mRNA] (PMID 31048002)
- the compound inhibits the reaction [[Tetradecanoylphorbol Acetate co-treated with Ionomycin] results in decreased expression of PNPLA4 mRNA] (PMID 15477007)
- the compound inhibits the reaction [[Tetradecanoylphorbol Acetate co-treated with Ionomycin] results in increased expression of POU2F2 mRNA] (PMID 15477007)
- [the compound co-treated with bathocuproine sulfonate] results in increased expression of PPP1R10 mRNA (PMID 15477007)
- the compound inhibits the reaction [cobaltous chloride results in increased expression of PTGS2 protein] (PMID 21779360)
- the compound inhibits the reaction [Homocysteine results in increased expression of PTGS2 mRNA] (PMID 25888188)
- the compound inhibits the reaction [sodium arsenite results in increased expression of PTGS2 mRNA] (PMID 11835400)
- the compound inhibits the reaction [Tetradecanoylphorbol Acetate results in increased expression of PTGS2 protein] (PMID 17767925)
- the compound inhibits the reaction [RAC1 protein inhibits the reaction [Oxygen deficiency results in increased expression of SERPINE1 mRNA]] (PMID 12719791)
- the compound inhibits the reaction [RAC1 protein results in decreased expression of SERPINE1 mRNA] (PMID 12719791)
- [bathocuproine sulfonate co-treated with the compound] inhibits the reaction [[Tetradecanoylphorbol Acetate co-treated with Ionomycin] results in increased expression of REL mRNA] (PMID 15477007)
- the compound inhibits the reaction [[Tetradecanoylphorbol Acetate co-treated with Ionomycin] results in increased expression of REL mRNA] (PMID 15477007)
- the compound inhibits the reaction [7,8-Dihydro-7,8-dihydroxybenzo(a)pyrene 9,10-oxide results in increased phosphorylation of RELA protein] (PMID 24431215)
- the compound inhibits the reaction [Benzo(a)pyrene results in increased phosphorylation of RELA protein] (PMID 24431215)
- the compound inhibits the reaction [ferruginol results in increased expression of RELA protein] (PMID 30086653)
- the compound inhibits the reaction [Glucose affects the localization of RELA protein] (PMID 33930463)
- the compound inhibits the reaction [Glucose results in increased activity of RELA protein] (PMID 12388107)
- the compound inhibits the reaction [Glucose results in increased expression of RELA protein] (PMID 36066211)
- the compound inhibits the reaction [Imatinib Mesylate results in increased phosphorylation of RELA protein] (PMID 35190838)
- the compound inhibits the reaction [Lipopolysaccharides results in increased activity of RELA protein] (PMID 11739238)
- the compound inhibits the reaction [Resveratrol affects the localization of RELA protein] (PMID 21161674)
- the compound inhibits the reaction [Tetradecanoylphorbol Acetate results in increased activity of RELA protein] (PMID 17767925)
- the compound promotes the reaction [andrographolide results in decreased expression of and results in decreased localization of RELA protein] (PMID 35917943)
- the compound promotes the reaction [rhodojaponin II inhibits the reaction [TNF protein results in increased phosphorylation of RELA protein]] (PMID 32613688)
- the compound promotes the reaction [swietenine inhibits the reaction [Glucose results in increased expression of RELA protein]] (PMID 36066211)
- Resveratrol promotes the reaction [the compound results in decreased expression of RELA] (PMID 24436987)
- the compound inhibits the reaction [[Tetradecanoylphorbol Acetate co-treated with Ionomycin] results in increased expression of RHOG mRNA] (PMID 15477007)
- the compound inhibits the reaction [[Tetradecanoylphorbol Acetate co-treated with Ionomycin] results in decreased expression of RNASET2 mRNA] (PMID 15477007)
- cordycepin inhibits the reaction [the compound inhibits the reaction [[Dexamethasone co-treated with ascorbate-2-phosphate co-treated with beta-glycerophosphoric acid] results in increased expression of RUNX2 mRNA]] (PMID 34575692)
- the compound inhibits the reaction [[Dexamethasone co-treated with ascorbate-2-phosphate co-treated with beta-glycerophosphoric acid] results in increased expression of RUNX2 mRNA] (PMID 34575692)
- the compound inhibits the reaction [[Tetradecanoylphorbol Acetate co-treated with Ionomycin] results in decreased expression of SART1 mRNA] (PMID 15477007)
- the compound promotes the reaction [Oxygen deficiency results in increased expression of SERPINE1 mRNA] (PMID 12719791)
- the compound inhibits the reaction [[Tetradecanoylphorbol Acetate co-treated with Ionomycin] results in decreased expression of SF3B4 mRNA] (PMID 15477007)
- [bathocuproine sulfonate co-treated with the compound] inhibits the reaction [[Tetradecanoylphorbol Acetate co-treated with Ionomycin] results in increased expression of SLA mRNA] (PMID 15477007)
- the compound inhibits the reaction [[Tetradecanoylphorbol Acetate co-treated with Ionomycin] results in increased expression of SLA mRNA] (PMID 15477007)
- the compound inhibits the reaction [[Tetradecanoylphorbol Acetate co-treated with Ionomycin] results in increased expression of SLC3A2 mRNA] (PMID 15477007)
- [the compound co-treated with bathocuproine sulfonate] results in increased expression of SNRNP70 mRNA (PMID 15477007)
- [the compound co-treated with bathocuproine sulfonate] results in increased expression of SOD1 mRNA (PMID 15477007)
- the compound inhibits the reaction [Arachidonic Acid results in increased expression of SOD2 mRNA] (PMID 12031898)
- the compound inhibits the reaction [Arachidonic Acid results in increased expression of SOD2 protein] (PMID 12031898)
- the compound inhibits the reaction [Lipopolysaccharides results in increased expression of SOD2 mRNA] (PMID 10653605)
- cordycepin inhibits the reaction [the compound inhibits the reaction [[Dexamethasone co-treated with ascorbate-2-phosphate co-treated with beta-glycerophosphoric acid] results in increased expression of SP7 mRNA]] (PMID 34575692)
- the compound inhibits the reaction [[Dexamethasone co-treated with ascorbate-2-phosphate co-treated with beta-glycerophosphoric acid] results in increased expression of SP7 mRNA] (PMID 34575692)
- [the compound co-treated with bathocuproine sulfonate] results in increased expression of SRGN mRNA (PMID 15477007)
- [bathocuproine sulfonate co-treated with the compound] inhibits the reaction [[Tetradecanoylphorbol Acetate co-treated with Ionomycin] results in increased expression of SRPRA mRNA] (PMID 15477007)
- the compound inhibits the reaction [Resveratrol results in increased expression of SYP mRNA] (PMID 21161674)
- the compound inhibits the reaction [arsenite results in increased expression of and results in increased secretion of TGFA protein] (PMID 36343453)
- the compound inhibits the reaction [lipopolysaccharide, E coli O55-B5 results in increased secretion of TGFB1 protein] (PMID 36722465)
- the compound inhibits the reaction [2,3,5-trichloro-6-phenyl-(1,4)benzoquinone results in increased expression of TNF protein] (PMID 35349355)
- the compound inhibits the reaction [Ethanol results in increased expression of and results in increased secretion of TNF protein] (PMID 33161052)
- the compound inhibits the reaction [Lipopolysaccharides results in increased expression of TNF mRNA] (PMID 10653605)
- the compound inhibits the reaction [Lipopolysaccharides results in increased secretion of TNF protein] (PMID 11699074, 16112155, 30796934)
- the compound inhibits the reaction [[Tetradecanoylphorbol Acetate co-treated with Calcimycin] results in increased expression of TNF mRNA] (PMID 23535185)
- the compound inhibits the reaction [TNF protein results in increased abundance of Reactive Oxygen Species] (PMID 15161907)
- the compound promotes the reaction [rhodojaponin II inhibits the reaction [TNF protein results in increased secretion of Dinoprostone]] (PMID 32613688)
- the compound promotes the reaction [rhodojaponin II inhibits the reaction [TNF protein results in increased secretion of Nitric Oxide]] (PMID 32613688)
- [bathocuproine sulfonate co-treated with the compound] inhibits the reaction [[Tetradecanoylphorbol Acetate co-treated with Ionomycin] results in decreased expression of TNFRSF1B mRNA] (PMID 15477007)
- bathocuproine sulfonate inhibits the reaction [[the compound results in increased abundance of Copper] which results in increased oxidation of and results in increased expression of TP53 protein] (PMID 11964141)
- [the compound results in increased abundance of Copper] which results in increased oxidation of and results in increased expression of TP53 protein (PMID 11964141)
- the compound results in increased oxidation of and results in increased expression of TP53 protein (PMID 11964141)
- [bathocuproine sulfonate co-treated with the compound] inhibits the reaction [[Tetradecanoylphorbol Acetate co-treated with Ionomycin] results in increased expression of TRAF1 mRNA] (PMID 15477007)
- bathocuproine sulfonate inhibits the reaction [the compound inhibits the reaction [[Tetradecanoylphorbol Acetate co-treated with Ionomycin] results in increased expression of TRAF1 mRNA]] (PMID 15477007)
- the compound inhibits the reaction [[Tetradecanoylphorbol Acetate co-treated with Ionomycin] results in increased expression of TRAF1 mRNA] (PMID 15477007)
- the compound inhibits the reaction [[Tetradecanoylphorbol Acetate co-treated with Ionomycin] results in decreased expression of TRIB2 mRNA] (PMID 15477007)
- the compound inhibits the reaction [Glupearl 19S results in increased expression of TSLP mRNA] (PMID 32493875)
- [bathocuproine sulfonate co-treated with the compound] inhibits the reaction [[Tetradecanoylphorbol Acetate co-treated with Ionomycin] results in decreased expression of TYROBP mRNA] (PMID 15477007)
- the compound inhibits the reaction [[Tetradecanoylphorbol Acetate co-treated with Ionomycin] results in decreased expression of TYROBP mRNA] (PMID 15477007)
- the compound results in decreased activity of and results in decreased ubiquitination of UBA1 protein (PMID 25714994)
- [the compound co-treated with bathocuproine sulfonate] results in increased expression of UBE2L6 mRNA (PMID 15477007)
- [the compound co-treated with bathocuproine sulfonate] results in increased expression of UBL4A mRNA (PMID 15477007)
- [bathocuproine sulfonate co-treated with the compound] inhibits the reaction [[Tetradecanoylphorbol Acetate co-treated with Ionomycin] results in increased expression of VIM mRNA] (PMID 15477007)
- the compound inhibits the reaction [lipopolysaccharide, E coli O55-B5 results in increased expression of VIM protein] (PMID 36722465)

Effects on cell and tissue processes:
- the compound results in increased apoptotic DNA fragmentation, in Colon, Tumor Cells, Cultured (PMID 9359698)
- LCMT2 gene mutant form inhibits the reaction [the compound results in increased apoptotic process], in Colon, Tumor Cells, Cultured (PMID 9359698)
- the compound inhibits the reaction [Daunorubicin results in increased apoptotic process], in Blood Cells, HL-60 Cells (PMID 10353256)
- the compound inhibits the reaction [Daunorubicin results in increased apoptotic process], in HT29 Cells (PMID 18789402)
- the compound inhibits the reaction [Oxaliplatin results in increased apoptotic process], in HT29 Cells (PMID 18789402)
- the compound promotes the reaction [Fluorouracil results in increased apoptotic process], in Colon, Cell Line, Tumor (PMID 10611156)
- the compound results in decreased apoptotic process, in Stomach, Epithelial Cells, Cell Line (PMID 11397815)
- the compound results in increased apoptotic process, in Colon, Tumor Cells, Cultured (PMID 9359698)
- the compound inhibits the reaction [lipopolysaccharide, E coli O55-B5 results in increased cell chemotaxis], in Esophagus, Cell Line, Tumor (PMID 36722465)
- the compound results in decreased cell cycle, in Colon, Tumor Cells, Cultured (PMID 9359698)
- Acetylcysteine inhibits the reaction [the compound results in increased cell death], in Lung, Cell Line, Tumor (PMID 25070243)
- bathocuproine sulfonate inhibits the reaction [cupric chloride promotes the reaction [the compound results in increased cell death]], in Lung, Cell Line, Tumor (PMID 25070243)
- Cisplatin promotes the reaction [the compound results in increased cell death], in Lung, Cell Line, Tumor (PMID 25070243)
- cupric chloride promotes the reaction [the compound results in increased cell death], in Lung, Cell Line, Tumor (PMID 25070243)
- the compound inhibits the reaction [[Vorinostat results in increased abundance of Reactive Oxygen Species] which results in increased cell death], in T-Lymphocytes, Cell Line, Tumor (PMID 11535817)
- the compound results in increased cell death, in Lung, Cell Line, Tumor (PMID 25070243)
- the compound promotes the reaction [sodium arsenite results in decreased cell growth], in HL-60 Cells (PMID 30125548)
- the compound inhibits the reaction [lipopolysaccharide, E coli O55-B5 results in increased cell migration], in Esophagus, Cell Line, Tumor (PMID 36722465)
- Acetylcysteine inhibits the reaction [the compound results in decreased cell population proliferation], in Lung, Cell Line, Tumor (PMID 25070243)
- bathocuproine sulfonate inhibits the reaction [cupric chloride promotes the reaction [the compound results in decreased cell population proliferation]], in Lung, Cell Line, Tumor (PMID 25070243)
- Cisplatin promotes the reaction [the compound results in decreased cell population proliferation], in Lung, Cell Line, Tumor (PMID 25070243)
- cupric chloride promotes the reaction [the compound results in decreased cell population proliferation], in Lung, Cell Line, Tumor (PMID 25070243)
- the compound inhibits the reaction [lipopolysaccharide, E coli O55-B5 results in increased cell population proliferation], in Esophagus, Cell Line, Tumor (PMID 36722465)
- the compound promotes the reaction [Doxorubicin results in decreased cell population proliferation], in Colon, Tumor Cells, Cultured (PMID 9359698)
- the compound promotes the reaction [Fluorouracil results in decreased cell population proliferation], in Colon, Tumor Cells, Cultured (PMID 9359698)
- the compound promotes the reaction [Fluorouracil results in decreased cell population proliferation], in Colon, Cell Line, Tumor (PMID 10611156)
- the compound results in decreased cell population proliferation, in Lung, Cell Line, Tumor (PMID 25070243)
- [HLA-B protein alternative form co-treated with the compound] results in decreased cellular metabolic process, in Precursor Cells, B-Lymphoid, Cell Line (PMID 36423715)
- the compound inhibits the reaction [ferruginol results in decreased cellular metabolic process], in Melanocytes, Cell Line, Tumor (PMID 30086653)
- the compound inhibits the reaction [Shikimic Acid results in increased cellular metabolic process], in MCF-7 Cells (PMID 31048002)
- the compound inhibits the reaction [Shikimic Acid results in increased cellular metabolic process], in Breast, Cell Line, Tumor (PMID 31048002)
- the compound results in increased heterotypic cell-cell adhesion, in Human Umbilical Vein Endothelial Cells (PMID 35349355)
- the compound results in decreased I-kappaB kinase/NF-kappaB signaling, in Mesangial Cells (PMID 36066211)
- the compound inhibits the reaction [Glucose results in increased lipid droplet formation], in Hep G2 Cells (PMID 33930463)
- SRI protein affects the reaction [the compound inhibits the reaction [Glucose results in increased lipid droplet formation]], in Hep G2 Cells (PMID 33930463)
- bathocuproine sulfonate inhibits the reaction [the compound results in increased negative regulation of cell population proliferation], in Prostate, Cell Line, Tumor (PMID 25320179)
- the compound results in increased negative regulation of cell population proliferation, in Prostate, Cell Line, Tumor (PMID 25320179, 29541389)
- the compound results in increased negative regulation of mitotic cell cycle, in Lung, Cell Line, Tumor (PMID 25070243)
- the compound affects negative regulation of NF-kappaB transcription factor activity, in Endothelial Cells, Cell Line (PMID 24513509)
- the compound results in increased negative regulation of NF-kappaB transcription factor activity, in Prostate, Cell Line, Tumor (PMID 29541389)
- Resveratrol promotes the reaction [the compound affects negative regulation of NF-kappaB transcription factor activity], in Endothelial Cells, Cell Line (PMID 24513509)
- the compound inhibits the reaction [aflatoxin G1 results in increased positive regulation of apoptotic process], in Stomach, Epithelial Cells, Cell Line (PMID 36997055)
- cordycepin inhibits the reaction [the compound inhibits the reaction [[Dexamethasone co-treated with ascorbate-2-phosphate co-treated with beta-glycerophosphoric acid] results in increased positive regulation of bone mineralization]], in Dental Pulp, Stem Cells (PMID 34575692)
- the compound inhibits the reaction [[Dexamethasone co-treated with ascorbate-2-phosphate co-treated with beta-glycerophosphoric acid] results in increased positive regulation of bone mineralization], in Dental Pulp, Stem Cells (PMID 34575692)
- the compound inhibits the reaction [cobaltous chloride results in increased positive regulation of cell death], in Skin, Keratinocytes, Cell Line (PMID 21779360)
- the compound promotes the reaction [andrographolide results in decreased positive regulation of cell migration], in Bone and Bones, Cell Line, Tumor (PMID 35917943)
- the compound promotes the reaction [andrographolide results in decreased positive regulation of cell population proliferation], in Bone and Bones, Cell Line, Tumor (PMID 35917943)
- the compound inhibits the reaction [RAC1 protein inhibits the reaction [Oxygen deficiency results in increased positive regulation of hypoxia-inducible factor-1alpha signaling pathway]], in Hep G2 Cells (PMID 12719791)
- the compound inhibits the reaction [RAC1 protein results in decreased positive regulation of hypoxia-inducible factor-1alpha signaling pathway], in Hep G2 Cells (PMID 12719791)
- the compound promotes the reaction [Oxygen deficiency results in increased positive regulation of hypoxia-inducible factor-1alpha signaling pathway], in Hep G2 Cells (PMID 12719791)
- the compound results in increased positive regulation of hypoxia-inducible factor-1alpha signaling pathway, in Hep G2 Cells (PMID 12719791)
- the compound inhibits the reaction [[Tetradecanoylphorbol Acetate co-treated with Calcimycin] affects positive regulation of interleukin-1 beta production], in Mast Cells, Cell Line (PMID 23535185)
- the compound inhibits the reaction [[Tetradecanoylphorbol Acetate co-treated with Calcimycin] affects positive regulation of interleukin-6 production], in Mast Cells, Cell Line (PMID 23535185)
- the compound inhibits the reaction [[Tetradecanoylphorbol Acetate co-treated with Calcimycin] affects positive regulation of interleukin-8 production], in Mast Cells, Cell Line (PMID 23535185)
- the compound inhibits the reaction [[Tetradecanoylphorbol Acetate co-treated with Calcimycin] affects positive regulation of tumor necrosis factor production], in Mast Cells, Cell Line (PMID 23535185)
- the compound inhibits the reaction [[Glucose affects protein import into nucleus] which results in increased import of MLXIP protein], in Hep G2 Cells, Cell Nucleus (PMID 33930463)
- the compound inhibits the reaction [[[HLA-B protein alternative form co-treated with 2,2,2-trichloroethanol] affects protein import into nucleus] which results in increased import of RELA protein], in Precursor Cells, B-Lymphoid, Cell Line (PMID 36423715)

Compound: pyrrolidine dithiocarbamic acid (MeSH C020972)
